Protein: Vgll4 (vestigial like family member 4)
Species: Mus musculus
Database: PhosphoSitePlus regulatory sites
Protein type: Transcription, coactivator/corepressor
UniProt: Q80V24

Modified sites with a known effect (1):
- K216 acetylation: HFRRSLGkNYKEPEP | domain VGLL4 | function: molecular association, regulation | process: cell cycle regulation; cell growth, induced; transcription, induced; signaling pathway regulation | protein binding: TEAD1 (disrupted) | note: regulates Hippo-Yap signaling | PMID 27720608
